MNXR168276: tRNA (guanine(26)-N(2)/guanine(27)-N(2))-dimethyltransferase

Reaction: guanosine(26)/guanosine(27) in tRNA + 4 S-adenosyl-L-methionine = N(2)-dimethylguanosine(26)/N(2)-dimethylguanosine(27) in tRNA + 4 S-adenosyl-L-homocysteine
Not balanced or not checked.
Compounds:
- guanosine(26)/guanosine(27) in tRNA (MNXM1090058; rheaG:10353)
- S-adenosyl-L-methionine (MNXM1363767; chebi:59789), C15H23N6O5S, charge 1, SMILES C[S+](CC[C@H]([NH3+])C(=O)[O-])C[C@H]1O[C@@H](N2C=NC3=C2N=CN=C3N)[C@H](O)[C@@H]1O
- N(2)-dimethylguanosine(26)/N(2)-dimethylguanosine(27) in tRNA (MNXM1090059; rheaG:10354)
- S-adenosyl-L-homocysteine (MNXM1102167; chebi:57856), C14H20N6O5S, charge 0, SMILES NC1=NC=NC2=C1N=CN2[C@@H]1O[C@H](CSCC[C@H]([NH3+])C(=O)[O-])[C@@H](O)[C@H]1O
EC numbers: 2.1.1.215 (tRNA (guanine(26)-N(2)/guanine(27)-N(2))-dimethyltransferase)

The same reaction in each source database:
- Rhea 43136: guanosine(26)/guanosine(27) in tRNA + 4 S-adenosyl-L-methionine = N(2)-dimethylguanosine(26)/N(2)-dimethylguanosine(27) in tRNA + 4 S-adenosyl-L-homocysteine + 4 H(+)
